beta-Spec, beta Spectrin (Drosophila melanogaster)

Lipid-related gene in the LIPID MAPS Proteome Database (LMP008841). Gene ID 32746. UniProt Q00963, M9PF16, M9PHG4.

Synonyms: anon-EST:fe1B3; b spectrin; b-Spec; B-spec; beta; beta-spec; betaspec; betaSpec; CG5870; Dmel\CG5870; i168; i6; kus; l(1)G0074; l(1)G0108; l(1)G0198; Spec; Spec-beta; SPEC8; Specbeta
Map Location: 16B10-16B12
GO function: phospholipid binding (IEA); structural constituent of cytoskeleton (IEA)
GO component: spectrin (IEA)
Domains: Actinin_actin-bd_CS; CH-domain; PH_dom-spectrin-type; Pleckstrin homology domain; Pleckstrin homology-like domain; Spectrin/alpha-actinin; Spectrin_bsu; Spectrin_repeat